A pathway curated in 2 organisms.

Members:
- Gramicidin S synthase 1 (EC 5.1.1.11), 2 proteins: L-phenylalanine + ATP + H2O = D-phenylalanine + AMP + diphosphate + H(+)
- Gramicidin S synthase 2, 2 proteins
- Gramicidin S biosynthesis protein GrsT (EC 3.1.2.-), 1 protein

Pathway: gramicidin S biosynthesis (antibiotic biosynthesis).
